Curated chemical-gene interactions, Comparative Toxicogenomics Database
Organism: Canis lupus familiaris

Interactions in context:
- BCHE protein results in increased hydrolysis of the compound (PMID 22407886)

Compound: Butyrylthiocholine (MeSH D002092)
